MNXR145453: (S)-lactate:oxygen 2-oxidoreductase (decarboxylating)

Reaction: (S)-lactate (MNXM1371363) + O2 (MNXM735438) = CO2 (MNXM13) + acetate (MNXM26) + H2O (WATER)
Mass and charge balanced.
Compounds:
- (S)-lactate (MNXM1371363; chebi:16651), C3H5O3, charge -1, SMILES C[C@H](O)C(=O)[O-]
- O2 (MNXM735438; chebi:15379), O2, charge 0, SMILES O=O
- CO2 (MNXM13; chebi:16526), CO2, charge 0, SMILES O=C=O
- acetate (MNXM26; chebi:30089), C2H3O2, charge -1, SMILES CC(=O)[O-]
- H2O (WATER; mnx:WATER), H2O, charge 0, SMILES [H]O[H]
EC numbers: 1.13.12.4 (lactate 2-monooxygenase)

The same reaction in each source database:
- BiGG LO: Acetate + CO2 CO2 + H2O H2O = L-Lactate + O2 O2
- KEGG R00319 ((S)-lactate:oxygen 2-oxidoreductase (decarboxylating)): (S)-Lactate + Oxygen <=> Acetate + CO2 + H2O
- MetaCyc RXN-19631: (S)-lactate + dioxygen => acetate + CO2 + H2O
- Rhea 16513: (S)-lactate + O2 = acetate + CO2 + H2O
- ModelSEED rxn00229 ((S)-lactate:oxygen 2-oxidoreductase (decarboxylating); (S)-Lactate:oxygen 2-oxidoreductase(decarboxylating); L-lactate monooxygenase; L-lactate oxidase; L-lactate-2-monooxygenase; R00319; lactate 2-monooxygenase; lactate monooxygenase; lactate oxidase; lactate oxidative decarboxylase; lactate oxygenase; lactic oxidase; lactic oxygenase): O2 + L-Lactate = H2O + CO2 + Acetate
